Ortholog: tagatose 1,6-diphosphate aldolase GatY/KbaY
KEGG ortholog K08302
Symbol: gatY-kbaY
EC: 4.1.2.40

Reactions catalysed
* D-Tagatose 1,6-bisphosphate <=> Glycerone phosphate + D-Glyceraldehyde 3-phosphate (R01069)

Pathways
* Galactose metabolism (map00052)
* Metabolic pathways (map01100)

Functional classification
* Enzymes > 4. Lyases > 4.1  Carbon-carbon lyases > 4.1.2  Aldehyde-lyases > 4.1.2.40  tagatose-bisphosphate aldolase

Genes in model organisms
* Escherichia coli K-12 MG1655: gatY, kbaY

Cross-references
* COG: COG0191
* GO: 0009025

References
* Brinkkotter A et al. Pathways for the utilization of N-acetyl-galactosamine and galactosamine in Escherichia coli. Mol Microbiol 37:125-35 (2000) doi:10.1046/j.1365-2958.2000.01969.x
* Brinkkotter A et al. Two class II D-tagatose-bisphosphate aldolases from enteric bacteria. Arch Microbiol 177:410-9 (2002) doi:10.1007/s00203-002-0406-6
